tricarboxylic acid cycle, glyoxylate cycle in Arabidopsis thaliana
Subsystem of OptFlux repository model Arabidopsis_core_model, a genome-scale metabolic model of Arabidopsis thaliana. It holds 4 reactions and 8 genes.

1. Mal dehydrogenase (MalDH1_m), EC 1.1.1.37
   Nicotinamide adenine dinucleotide + Malate <=> H+, proton + Nicotinamide adenine dinucleotide - reduced + Oxaloacetate  (mitochondrion)
   Genes: mMDH1 [AT1G53240] or MDH [AT3G47520] or mMDH2 [AT3G15020]

2. Cit synthase (CitS_m), EC 2.3.3.1
   Acetyl-Coenzyme A + Oxaloacetate + H2O, water => H+, proton + Coenzyme A + Citrate  (mitochondrion)
   Genes: ATCS [AT2G44350] or CSY5 [AT3G60100]

3. Aconitase dehydration (cACNDHA_m), EC 4.2.1.3
   Citrate => H2O, water + cis-Aconitate  (mitochondrion)
   Genes: ACO1 [AT4G35830] or ACO3 [AT2G05710] or ACO2 [AT4G26970]

4. Aconitase hydration (cACNHA_m), EC 4.2.1.3
   H2O, water + cis-Aconitate => Isocitrate  (mitochondrion)
   Genes: ACO1 [AT4G35830] or ACO3 [AT2G05710] or ACO2 [AT4G26970]

Genes: ATCS, CSY5, ACO1, ACO3, ACO2, mMDH1, MDH, mMDH2